dnmt3bb.2 (ZFIN:ZDB-GENE-990712-11)
GO-CAM causal activity model. Organism: Danio rerio.

Annotated activities:
- dnmt3bb.2 has DNA-methyltransferase activity [sequence similarity: PMID 10433969]
- dnmt3bb.2 acts causally upstream of or within retina morphogenesis in camera-type eye [mutant phenotype: PMID 19946145]
- dnmt3bb.2 acts causally upstream of or within exocrine pancreas development [mutant phenotype: PMID 19946145]
- dnmt3bb.2 acts causally upstream of or within pharyngeal system development [mutant phenotype: PMID 19946145]
- dnmt3bb.2 acts causally upstream of or within retina layer formation [mutant phenotype: PMID 19946145]
- dnmt3bb.2 acts causally upstream of or within dnmt3bb.2 [mutant phenotype: PMID 19946145]
- dnmt3bb.2 acts causally upstream of or within eye photoreceptor cell development [mutant phenotype: PMID 19946145]
- dnmt3bb.2 acts causally upstream of or within epigenetic regulation of gene expression [genetic interaction: PMID 19946145]
- dnmt3bb.2 acts causally upstream of or within neurogenesis [genetic interaction: PMID 19946145]